# SAH_riboswitch regulon

Organism: Pseudomonas syringae pv. tomato str. DC3000
Source: RegPrecise 3
Regulator type: RNA regulatory element
Size: 2 genes in 1 operons
Method: comparative genomics reconstruction; positions are relative to the first gene's start codon

Regulated operons:
Operon ahcY-metF
  Element: TGTCCGAGGGGCGCT... at -132 (score 60.7)
  ahcY (PSPTO5068): Adenosylhomocysteinase (EC 3.3.1.1)
  metF (PSPTO5069): 5,10-methylenetetrahydrofolate reductase (EC 1.5.1.20)

Biological process: Methionine metabolism
Effector: S-adenosylhomocysteine
Regulator family: RF01057
Regulog: SAH_riboswitch - Pseudomonadaceae
